Extra-cellular and intra-cellular signalling regulating cardiomyocyte proliferation and cardiac regeneration
Non-coding RNA therapeutics for cardiac regeneration. Luca Braga, et al. Cardiovasc Res. 2021 Mar 1;117(3):674-693. PMC7898953, F1

Extra-cellular and intra-cellular signalling regulating cardiomyocyte proliferation and cardiac regeneration. The cardiomyocyte cell cycle is under the control of several molecular regulators. Growth factors and cytokines acting on cell-membrane receptors, including IL-6, neuregulin (NRG1), Fslt1, mechanical stress signals, and modification in the extracellular matrix, mediated by the protein agrin (which acts through the dystrophin glycoprotein complex, DGC), can all stimulate entry of cardiomyocytes into the cell cycle. Three main intracellular signal transduction pathways end up in the translocation of positive transcriptional co-activators into the nucleus. These are YAP, β-catenin, and Notch intracellular domain (ICD). In particular, YAP is maintained inactive through phosphorylation by the Hippo kinase cascade and degraded through the ubiquitin-proteasome pathway. In the absence of Wnt ligands, β-catenin is also degraded, in non-proliferative conditions, by a destruction complex including GSK-3β, which can be inhibited by the small molecule BIO or by the Dishevelled (Dvl) protein. Notch is a cell-membrane receptor that, upon binding to ligands expressed by neighbouring cells (in particular Jagged1 in the heart) releases its intracellular domain that translocates into the nucleus. Similar to all cell types, the cardiomyocyte cell cycle is regulated by a number of positive activators (cyclins/CDKs, E2F transcriptional factors) and inhibitors (e.g. the cyclin-dependent kinase inhibitors p21 and p27). Several microRNAs interfere with these pathways by modulating the levels of critical regulators in the signal transduction pathways or at the level of cell cycle regulation. See text for further details.

Candidate Homo sapiens genes, from OCR of the figure and alias matching: CTNNB1, NRG1, SAV1, MST1, LATS1, LATS2, LIF, CDK1, CDK2, CDK4
